Olfr1012 (MGI:MGI:3030846)
Organism: Mus musculus
Type: Gene Ontology causal activity model

Annotated activities:
- Or9g3 acts causally upstream of or within G protein-coupled receptor signaling pathway [sequence alignment: PMID 14611657]
- Or9g3 acts causally upstream of or within sensory perception of smell [sequence alignment: PMID 14611657]
- Or9g3 has olfactory receptor activity [sequence alignment: PMID 14611657]
Other statements:
- Or9g3 (located in membrane) [sequence alignment: PMID 14611657]